MNXR196964: reaction in the MetaNetX namespace

Reaction: 6-hydroxy-7,10-diketo-pre-bikaverin + NADP(+) + H2O = 7,10-diketo-pre-bikaverin + H(+) + O2 + NADPH
Mass and charge balanced.

The same reaction in each source database:
- ModelSEED rxn45670: NADPH + O2 + H+ + 7,10-diketo-pre-bikaverin = H2O + NADP + 6-hydroxy-7,10-diketo-pre-bikaverin
